# LOC100331176, glypican-6-like (Danio rerio)

Lipid-related gene in the LIPID MAPS Proteome Database (LMP012337). Gene ID 100331176. UniProt V5NF92.

Synonyms: Gpc6b
Function: Cell surface proteoglycan that bears heparan sulfate.
Similarity: Belongs to the glypican family.
Subcellular Location: Cell membrane ; Lipid-anchor, GPI-anchor .
GO component: anchored component of membrane (IEA); ellCplasma membrane (IEA); proteinaceous extracellular matrix (IEA)
Domains: Glypican; Glypican_CS